RHEA:21992: histone acetyltransferase

Enzyme classification: EC 2.3.1.48, histone acetyltransferase
Equation: L-lysyl-[histone] + acetyl-CoA = N(6)-acetyl-L-lysyl-[histone] + CoA + H(+)
Left side:
- L-lysyl-[histone]: GENERIC:9845; reactive part L-lysine residue (CHEBI:29969)
- acetyl-CoA [acetyl-CoA(4−)]: CHEBI:57288; formula C23H34N7O17P3S, charge -4; SMILES CC(=O)SCCNC(=O)CCNC(=O)[C@H](O)C(C)(C)COP(=O)([O-])OP(=O)([O-])OC[C@H]1O[C@@H](n2cnc3c(N)ncnc32)[C@H](O)[C@@H]1OP(=O)([O-])[O-]
Right side:
- N(6)-acetyl-L-lysyl-[histone]: GENERIC:11338; reactive part N(6)-acetyl-L-lysine residue (CHEBI:61930)
- CoA [coenzyme A(4−)]: CHEBI:57287; formula C21H32N7O16P3S, charge -4; SMILES CC(C)(COP(=O)([O-])OP(=O)([O-])OC[C@H]1O[C@@H](n2cnc3c(N)ncnc32)[C@H](O)[C@@H]1OP(=O)([O-])[O-])[C@@H](O)C(=O)NCCC(=O)NCCS
- H(+) [hydron]: CHEBI:15378; formula H, charge 1; SMILES [H+]
Reaction SMILES (left to right): *N[C@@H](CCCC[NH3+])C(*)=O.CC(=O)SCCNC(=O)CCNC(=O)[C@H](O)C(C)(C)COP(=O)([O-])OP(=O)([O-])OC[C@H]1O[C@@H](N2C=NC3=C2N=CN=C3N)[C@H](O)[C@@H]1OP(=O)([O-])[O-]>>*N[C@@H](CCCCNC(C)=O)C(*)=O.CC(C)(COP(=O)([O-])OP(=O)([O-])OC[C@H]1O[C@@H](N2C=NC3=C2N=CN=C3N)[C@H](O)[C@@H]1OP(=O)([O-])[O-])[C@@H](O)C(=O)NCCC(=O)NCCS.[H+]
Status: approved, chemically balanced.
Gene Ontology function: GO:0004402 histone acetyltransferase activity
Cross-references: MetaCyc HISTONE-ACETYLTRANSFERASE-RXN; KEGG R03552
Specific form of: L-lysyl-[protein] + acetyl-CoA = N(6)-acetyl-L-lysyl-[protein] + CoA + H(+) (RHEA:45948)

Enzymes curated in Swiss-Prot (47 proteins, 27 organisms):
- Arabidopsis thaliana (Mouse-ear cress): NSI, GCN5-related N-acetyltransferase 2, chloroplastic (Q7X9V3; experimental; PMID:12837950)
- Drosophila melanogaster (Fruit fly): mof, Histone acetyltransferase MOF (O02193; physiological direction left-to-right; experimental; PMID:10882077, PMID:11258702, PMID:18510926, PMID:20620953, PMID:22421046, PMID:32502394, PMID:16543150)
- Glycine max (Soybean) (Glycine hispida): TAP1, Histone acetyltransferase TAP1 (K7MTW9; experimental; PMID:30346270)
- Homo sapiens (Human): MCM3AP, Germinal-center associated nuclear protein (O60318; physiological direction left-to-right; experimental; PMID:23652018); KAT7, Histone acetyltransferase KAT7 (O95251; physiological direction left-to-right; experimental; PMID:10438470, PMID:17954561, PMID:24065767, PMID:26620551, PMID:31827282); EP300, Histone acetyltransferase p300 (Q09472; physiological direction left-to-right; experimental; PMID:14645221, PMID:21131905, PMID:23415232, PMID:23934153, PMID:25818647, PMID:40240600, PMID:8945521); CREBBP, Histone lysine acetyltransferase CREBBP (Q92793; physiological direction left-to-right; experimental; PMID:21131905, PMID:24616510); KAT2A, Histone acetyltransferase KAT2A (Q92830; physiological direction left-to-right; experimental; PMID:21131905, PMID:22465951, PMID:27377381, PMID:29211711, PMID:31527837, PMID:37040526, PMID:39561764); KAT2B, Histone acetyltransferase KAT2B (Q92831; physiological direction left-to-right; experimental; PMID:21131905, PMID:8945521); KAT5, Histone acetyltransferase KAT5 (Q92993; physiological direction left-to-right; experimental; PMID:10096020, PMID:12468530, PMID:25865756, PMID:26438602, PMID:27153538, PMID:29174981, PMID:32822602, PMID:33076429); KAT8, Histone acetyltransferase KAT8 (Q9H7Z6; physiological direction left-to-right; experimental; PMID:10786633, PMID:21217699, PMID:22020126, PMID:22547026, PMID:26505788, PMID:27382063, PMID:27768893, PMID:31794431, PMID:33467728, PMID:33657400, PMID:16543150)
- Mus musculus (Mouse): Ep300, Histone acetyltransferase p300 (B2RWS6; physiological direction left-to-right; experimental; PMID:27105113); Crebbp, Histone lysine acetyltransferase CREBBP (P45481; experimental; PMID:11115394); Kat5, Histone acetyltransferase KAT5 (Q8CHK4; physiological direction left-to-right; curator inference; PMID:32542325); Kat8, Histone acetyltransferase KAT8 (Q9D1P2; physiological direction left-to-right; experimental; PMID:24898753, PMID:31794431); Kat2b, Histone acetyltransferase KAT2B (Q9JHD1; physiological direction left-to-right; by similarity); Kat2a, Histone acetyltransferase KAT2A (Q9JHD2; physiological direction left-to-right; curator inference; PMID:28424240); Mcm3ap, Germinal-center associated nuclear protein (Q9WUU9; physiological direction left-to-right; by similarity)
- Pneumocystis carinii: Rtt109, Histone acetyltransferase Rtt109 (D3G9N3; physiological direction left-to-right; experimental; PMID:20656950)
- Saccharomyces cerevisiae (strain ATCC 204508 / S288c) (Baker's yeast): RTT109, Histone acetyltransferase RTT109 (Q07794; physiological direction left-to-right; experimental; PMID:17272722, PMID:17369253, PMID:17690098, PMID:18568037, PMID:18707894, PMID:19172748, PMID:21256037, PMID:29300933, PMID:31194870); ESA1, Histone acetyltransferase ESA1 (Q08649; physiological direction left-to-right; experimental; PMID:12368900, PMID:17223684, PMID:18245364, PMID:22020126, PMID:9520405)
- Schizosaccharomyces pombe (strain 972 / ATCC 24843) (Fission yeast): mst1, Histone acetyltransferase mst1 (O94446; physiological direction left-to-right; experimental; PMID:20299449, PMID:19915592); rtt109, Histone acetyltransferase rtt109 (Q9Y7Y5; physiological direction left-to-right; experimental; PMID:17369611, PMID:17690098, PMID:20656950)
- Aspergillus flavus: rtt109, Histone acetyltransferase rtt109 (A0A364LXP7; physiological direction left-to-right; by similarity)
- Aspergillus fumigatus (strain ATCC MYA-4609 / CBS 101355 / FGSC A1100 / Af293) (Neosartorya fumigata): esa1, Histone acetyltransferase esa1 (Q4WHG1; physiological direction left-to-right; by similarity)
- Aspergillus nidulans (strain FGSC A4 / ATCC 38163 / CBS 112.46 / NRRL 194 / M139) (Emericella nidulans): esa1, Histone acetyltransferase esa1 (C8VBH4; physiological direction left-to-right; by similarity)
- Aspergillus oryzae (strain ATCC 42149 / RIB 40) (Yellow koji mold): esa1, Histone acetyltransferase ESA1 (Q2UMQ5; physiological direction left-to-right; by similarity)
- Candida albicans (strain SC5314 / ATCC MYA-2876) (Yeast): ESA1, Histone acetyltransferase ESA1 (Q5A7Q2; physiological direction left-to-right; by similarity); RTT109, Histone acetyltransferase RTT109 (Q5AAJ8; physiological direction left-to-right; curator inference; PMID:20601951)
- Candida glabrata (strain ATCC 2001 / BCRC 20586 / JCM 3761 / NBRC 0622 / NRRL Y-65 / CBS 138) (Yeast) (Nakaseomyces glabratus): ESA1, Histone acetyltransferase ESA1 (Q6FPH9; physiological direction left-to-right; by similarity)
- Cryptococcus deneoformans (strain B-3501A) (Cryptococcus neoformans var. neoformans serotype D): ESA1, Histone acetyltransferase ESA1 (P0CP03; physiological direction left-to-right; by similarity)
- Cryptococcus deneoformans (strain JEC21 / ATCC MYA-565) (Cryptococcus neoformans var. neoformans serotype D): ESA1, Histone acetyltransferase ESA1 (P0CP02; physiological direction left-to-right; by similarity)
- Danio rerio (Zebrafish) (Brachydanio rerio): kat2a, Histone acetyltransferase KAT2A (A0A0R4IXF6; physiological direction left-to-right; by similarity); kat2b, Histone acetyltransferase KAT2B (Q1LUC3; physiological direction left-to-right; by similarity)
- Debaryomyces hansenii (strain ATCC 36239 / CBS 767 / BCRC 21394 / JCM 1990 / NBRC 0083 / IGC 2968) (Yeast) (Torulaspora hansenii): ESA1, Histone acetyltransferase ESA1 (Q6BU95; physiological direction left-to-right; by similarity)
- Eremothecium gossypii (strain ATCC 10895 / CBS 109.51 / FGSC 9923 / NRRL Y-1056) (Yeast) (Ashbya gossypii): ESA1, Histone acetyltransferase ESA1 (Q75BY2; physiological direction left-to-right; by similarity)
- Gibberella zeae (strain ATCC MYA-4620 / CBS 123657 / FGSC 9075 / NRRL 31084 / PH-1) (Wheat head blight fungus) (Fusarium graminearum): ESA1, Histone acetyltransferase ESA1 (Q4IEV4; physiological direction left-to-right; by similarity)
- Kluyveromyces lactis (strain ATCC 8585 / CBS 2359 / DSM 70799 / NBRC 1267 / NRRL Y-1140 / WM37) (Yeast) (Candida sphaerica): ESA1, Histone acetyltransferase ESA1 (Q6CKE9; physiological direction left-to-right; by similarity)
- Mycobacterium tuberculosis (strain ATCC 25618 / H37Rv): Rv0428c, Probable histone acetyltransferase Rv0428c (P96274; curator inference; PMID:35175508)
- Mycosarcoma maydis (Corn smut fungus) (Ustilago maydis): ESA1, Histone acetyltransferase ESA1 (Q4P3S3; physiological direction left-to-right; by similarity)
- Neurospora crassa (strain ATCC 24698 / 74-OR23-1A / CBS 708.71 / DSM 1257 / FGSC 987): esa-1, Histone acetyltransferase esa-1 (Q7S9B6; physiological direction left-to-right; by similarity)
- Pongo abelii (Sumatran orangutan) (Pongo pygmaeus abelii): KAT5, Histone acetyltransferase KAT5 (Q5RBG4; physiological direction left-to-right; by similarity)
- Rattus norvegicus (Rat): Kat8, Histone acetyltransferase KAT8 (Q5XI06; physiological direction left-to-right; by similarity); Crebbp, Histone lysine acetyltransferase CREBBP (Q6JHU9; by similarity); Kat7, Histone acetyltransferase KAT7 (Q810T5; physiological direction left-to-right; by similarity); Kat5, Histone acetyltransferase KAT5 (Q99MK2; physiological direction left-to-right; by similarity)
- Yarrowia lipolytica (strain CLIB 122 / E 150) (Yeast) (Candida lipolytica): ESA1, Histone acetyltransferase ESA1 (Q6C710; physiological direction left-to-right; by similarity)

Literature: PMID:11585814, PMID:11313971, PMID:16678094, PMID:10096020, PMID:25732826, PMID:9427644, PMID:9267036, PMID:21217699, PMID:10497217, PMID:22615379, PMID:11742995, PMID:17925393, PMID:10438470, PMID:12468530, PMID:8945521, PMID:22547026, PMID:23415232, PMID:11258702, PMID:24616510, PMID:10786633, PMID:12368900, PMID:10821277, PMID:22020126, PMID:23934153, PMID:18245364, PMID:17223684
